Organism: Homo sapiens

Complexes listed under this subunit:
1. [this subunit] x4 [PDB; PDB:5wc9]

Subunit: POU1F1